MNXR110120: (+)-copalyl-diphosphate diphosphate-lyase (pimaradiene-forming)

Reaction: diphosphate + (-)-pimara-8(14),15-diene = (+)-copalyl diphosphate
Mass and charge balanced.
Compounds:
- diphosphate (MNXM11; chebi:33019), HO7P2, charge -3, SMILES [H]OP(=O)([O-])OP(=O)([O-])[O-]
- (-)-pimara-8(14),15-diene (MNXM9029; chebi:8210), C20H32, charge 0, SMILES C=C[C@@]1(C)C=C2CC[C@H]3C(C)(C)CCC[C@]3(C)[C@H]2CC1
- (+)-copalyl diphosphate (MNXM738940; chebi:58635), C20H33O7P2, charge -3, SMILES C=C1CC[C@H]2C(C)(C)CCC[C@]2(C)[C@H]1CC/C(C)=C/COP(=O)([O-])OP(=O)([O-])[O-]
EC numbers: 4.2.3.147 (pimaradiene synthase)

The same reaction in each source database:
- KEGG R06299 ((+)-copalyl-diphosphate diphosphate-lyase (pimaradiene-forming)): Copalyl diphosphate <=> Pimaradiene + Diphosphate
- MetaCyc RXN-15704: (+)-copalyl diphosphate => pimara-8(14),15-diene + diphosphate
- Rhea 42984: (+)-copalyl diphosphate = (-)-pimara-8(14),15-diene + diphosphate
- ModelSEED rxn39681 (Copalyl-diphosphate diphosphate-lyase (cyclizing)): Copalyl diphosphate = PPi + H+ + Pimaradiene
